Biosynthesis of BAB, BAA in Metarhizium anisopliae

Organism: Metarhizium anisopliae (NCBI taxon 5530)
Biosynthetic class: PKS
Locus: JNNZ01000213.1, positions 28438-39968
Annotation: completeness unknown, quality questionable.

Compounds
- BAB: SMILES C/C=C/C(O)C/C=C/C=C/C=C/C(=O)O; database ids npatlas:NPA033167
- BAA: SMILES C/C=C/C(O)C/C=C/C=C/C=C\C(=O)O; database ids npatlas:NPA033166

Genes, in cluster order
- MANI_025650 (KFG78606.1; 3068 aa, - strand): polyketide synthase. predicted role: biosynthetic; domain order PKS_KS(Iterative-KS) - PKS_AT - PKS_DH - PKS_ER - PKS_KR - PKS_PP - cAT
- MANI_002819 (KFG78607.1; 367 aa, + strand): putative alpha-xylosidase

References: PMID 33991663